superpathway of 5-aminoimidazole ribonucleotide biosynthesis (MetaCyc pathway; reactions matched in BKMS-react)

- phosphoribosylamine-glycine ligase (EC 6.3.4.13) [Homo sapiens GART; Mus musculus Gart; Saccharomyces cerevisiae S288C ADE57; Escherichia coli K-12 purD; Arabidopsis thaliana PUR2; Bacillus subtilis subsp. subtilis str. 168 purD]: ATP + 5-phospho-D-ribosylamine + glycine = ADP + phosphate + N1-(5-phospho-D-ribosyl)glycinamide
   note: natural substrates
   ids: KEGG R04144; MetaCyc GLYRIBONUCSYN-RXN; BRENDA BR134
- phosphoribosylformylglycinamidine synthase (EC 6.3.5.3) [Homo sapiens PFAS; Mus musculus Pfas; Saccharomyces cerevisiae S288C ADE6; Escherichia coli K-12 purL; Arabidopsis thaliana At1g74260; Bacillus subtilis subsp. subtilis str. 168 purL, purQ, purS]: ATP + N2-formyl-N1-(5-phospho-D-ribosyl)glycinamide + L-glutamine + H2O = ADP + phosphate + 2-(formamido)-N1-(5-phospho-D-ribosyl)acetamidine + L-glutamate
   note: natural substrates
   ids: KEGG R04463; MetaCyc FGAMSYN-RXN; BRENDA BR150
- amidophosphoribosyltransferase (EC 2.4.2.14) [Homo sapiens PPAT; Mus musculus Ppat; Saccharomyces cerevisiae S288C ADE4; Escherichia coli K-12 purF; Arabidopsis thaliana ASE1, ASE2, ASE3; Bacillus subtilis subsp. subtilis str. 168 purF]: 5-phospho-beta-D-ribosylamine + diphosphate + L-glutamate = L-glutamine + 5-phospho-alpha-D-ribose 1-diphosphate + H2O
   note: natural substrates
   ids: KEGG R01072; MetaCyc PRPPAMIDOTRANS-RXN; SABIO-RK 114; BRENDA BR44270
- phosphoribosylglycinamide formyltransferase 2 (EC 6.3.1.21) [Escherichia coli K-12 purT; Bacillus subtilis subsp. subtilis str. 168 purT]; no enzyme assigned: ATP + formate + N1-(5-phospho-beta-D-ribosyl)glycinamide = ADP + phosphate + N2-formyl-N1-(5-phospho-beta-D-ribosyl)glycinamide
   note: natural substrates
   ids: KEGG R06974; MetaCyc GARTRANSFORMYL2-RXN; SABIO-RK 7480; BRENDA BR53149
- phosphoribosylformylglycinamidine cyclo-ligase (EC 6.3.3.1) [Homo sapiens GART; Mus musculus Gart; Saccharomyces cerevisiae S288C ADE57; Escherichia coli K-12 purM; Arabidopsis thaliana PUR5; Bacillus subtilis subsp. subtilis str. 168 purM]: ATP + 2-(formamido)-N1-(5-phospho-D-ribosyl)acetamidine = ADP + phosphate + 5-amino-1-(5-phospho-D-ribosyl)imidazole
   note: natural substrates
   ids: KEGG R04208; MetaCyc AIRS-RXN; BRENDA BR126
Gene names in square brackets are Swiss-Prot proteins with that EC number.